Peptidoglycan biosynthesis in Anaeromyxobacter sp. (strain Fw109-5)

Class: Cell wall biogenesis

Member: D-alanine--D-alanine ligase, gene ddl (Anae109_3887), UniProt A7HH70, EC 6.3.2.4
  2 D-alanine + ATP = D-alanyl-D-alanine + ADP + phosphate + H(+) [RHEA:11224]
  Cofactors: Mg(2+), Mn(2+)
  Location: Cytoplasm
  Function: Cell wall formation.
  Evidence for the pathway: by sequence model
Member: Phospho-N-acetylmuramoyl-pentapeptide-transferase, gene mraY (Anae109_3881), UniProt A7HH64, EC 2.7.8.13
  UDP-N-acetyl-alpha-D-muramoyl-L-alanyl-gamma-D-glutamyl-meso-2,6-diaminopimeloyl-D-alanyl-D-alanine + di-trans,octa-cis-undecaprenyl phosphate = di-trans,octa-cis-undecaprenyl diphospho-N-acetyl-alpha-D-muramoyl-L-alanyl-D-glutamyl-meso-2,6-diaminopimeloyl-D-alanyl-D-alanine + UMP [RHEA:28386]
  Cofactors: Mg(2+)
  Location: Cell inner membrane; Multi-pass membrane protein
  Evidence for the pathway: by sequence model
Member: UDP-N-acetylglucosamine 1-carboxyvinyltransferase, gene murA (Anae109_4215), UniProt A7HI47, EC 2.5.1.7
  phosphoenolpyruvate + UDP-N-acetyl-alpha-D-glucosamine = UDP-N-acetyl-3-O-(1-carboxyvinyl)-alpha-D-glucosamine + phosphate [RHEA:18681]
  Location: Cytoplasm
  Function: Cell wall formation. Adds enolpyruvyl to UDP-N-acetylglucosamine.
  Evidence for the pathway: by sequence model
Member: UDP-N-acetylenolpyruvoylglucosamine reductase, gene murB (Anae109_3886), UniProt A7HH69, EC 1.3.1.98
  UDP-N-acetyl-alpha-D-muramate + NADP(+) = UDP-N-acetyl-3-O-(1-carboxyvinyl)-alpha-D-glucosamine + NADPH + H(+) [RHEA:12248]
  Cofactors: FAD
  Location: Cytoplasm
  Function: Cell wall formation.
  Evidence for the pathway: by sequence model
Member: UDP-N-acetylmuramate--L-alanine ligase, gene murC (Anae109_3885), UniProt A7HH68, EC 6.3.2.8
  UDP-N-acetyl-alpha-D-muramate + L-alanine + ATP = UDP-N-acetyl-alpha-D-muramoyl-L-alanine + ADP + phosphate + H(+) [RHEA:23372]
  Location: Cytoplasm
  Evidence for the pathway: by sequence model
Member: UDP-N-acetylglucosamine--N-acetylmuramyl-(pentapeptide) pyrophosphoryl-undecaprenol N-acetylglucosamine transferase, gene murG (Anae109_3884), UniProt A7HH67, EC 2.4.1.227
  di-trans,octa-cis-undecaprenyl diphospho-N-acetyl-alpha-D-muramoyl-L-alanyl-D-glutamyl-meso-2,6-diaminopimeloyl-D-alanyl-D-alanine + UDP-N-acetyl-alpha-D-glucosamine = di-trans,octa-cis-undecaprenyl diphospho-[N-acetyl-alpha-D-glucosaminyl-(1->4)]-N-acetyl-alpha-D-muramoyl-L-alanyl-D-glutamyl-meso-2,6-diaminopimeloyl-D-alanyl-D-alanine + UDP + H(+) [RHEA:31227]
  Location: Cell inner membrane; Peripheral membrane protein; Cytoplasmic side
  Function: Cell wall formation. Catalyzes the transfer of a GlcNAc subunit on undecaprenyl-pyrophosphoryl-MurNAc-pentapeptide (lipid intermediate I) to form undecaprenyl-pyrophosphoryl-MurNAc-(pentapeptide)GlcNAc (lipid intermediate II).
  Evidence for the pathway: by sequence model
